Caption: Activation of hepatic stellate cells and Kupffer cells often followed the HBV/HCV infection or other hepatic inflammatory diseases and was characterized by the overwhelming release of pro-inflammatory cytokines such as IFN-γ, TNF-α, and IL into in peripheral circulating blood. IFN-γ was the sharpest upward one. Primary colorectal cancer cells firstly required EMT to gain mesenchymal phenotype for the invasive ability and prompt intravasion. The IRF-1 product of those circulating colorectal cancer cells was upregulated by the stimulation of IFN-γ and then dramatically depleted the expression of the let-7a cluster. The suppression of the let-7a cluster caused significantly overexpression of N-cadherin which was associated with acquiring the mesenchymal phenotype. As we all know, MET, a reverse process of EMT, is necessary for facilitating the extravasation and subsequent settlement of circulating colorectal cancer cells at secondary locations. So it is not difficult to understand that maintaining the mesenchymal phenotype of circulating CRC cells might result in low incidence of CRLM
Paper: Repression of let-7a cluster prevents adhesion of colorectal cancer cells by enforcing a mesenchymal phenotype in presence of liver inflammation. Lipeng Cheng, et al. Cell Death Dis. 2018 May;9(5):489. PMC5916926, Fig. 7
Pathway figure: Repression of let-7a cluster prevents adhesion of colorectal cancer cells by enforcing a mesenchymal phenotype in presence of liver inflammation
